Subunit: A0A6S7XV52
Organism: Homo sapiens

Complexes listed under this subunit:
1. A0A6S7XV52 x2 [PDB; PDB:7sr4, PDB:7sr3, PDB:7sr0, PDB:7sqp, PDB:7sr5]